Regulation of neuron projection development enabled by cdkl5 Drer
Organism: Danio rerio
Type: Gene Ontology causal activity model

Activities:
1. activity of cdkl5 [mutant phenotype: PMID 34913468]
   is causally upstream of or within regulation of neuron projection development [mutant phenotype: PMID 34913468]
2. activity of cdkl5 [mutant phenotype: PMID 34913468]
   is causally upstream of or within brain development [mutant phenotype: PMID 34913468]
3. activity of cdkl5 [mutant phenotype: PMID 34913468]
   is causally upstream of or within cartilage development [mutant phenotype: PMID 34913468]
4. activity of cdkl5 [mutant phenotype: PMID 34913468]
   is causally upstream of or within swimming behavior [mutant phenotype: PMID 34913468]
5. activity of cdkl5 [mutant phenotype: PMID 34913468]
   is causally upstream of or within neuronal action potential propagation [mutant phenotype: PMID 34913468]
Other statements:
- cdkl5
- molecular_function
- regulation of neuron projection development
- swimming behavior

Gene products: cdkl5